Non-receptor tyrosine-protein kinase TNK1 (gene TNK1, UniProt Q13470, HMDBP01291, locus 17p13.1); also called CD38 negative kinase 1

Organism: Homo sapiens
Type: enzyme
EC: 2.7.10.2
Location: Cytoplasm; Peripheral membrane protein; Membrane
General function: Involved in protein kinase activity
Specific function: Involved in negative regulation of cell growth. Has tumor suppressor properties. Plays a negative regulatory role in the Ras-MAPK pathway. May function in signaling pathways utilized broadly during fetal development and more selectively in adult tissues and in cells of the lymphohematopoietic system. Could specifically be involved in phospholipid signal transduction
Domains: Pkinase_Tyr (PF07714)

Associated metabolites
Adenosine triphosphate; ADP

Gene Ontology
Component: cytoplasm; intracellular part; cell part
Function: non-membrane spanning protein tyrosine kinase activity; protein tyrosine kinase activity; catalytic activity; protein kinase activity; protein binding; atp binding; adenyl ribonucleotide binding; adenyl nucleotide binding; purine nucleoside binding; nucleoside binding; binding; kinase activity; transferase activity, transferring phosphorus-containing groups; transferase activity
Process: negative regulation of cell growth; protein amino acid autophosphorylation; protein amino acid phosphorylation; regulation of growth; regulation of cell growth; phosphorus metabolic process; metabolic process; biological regulation; regulation of biological process; cellular metabolic process; regulation of cellular process; signal transduction; phosphate metabolic process; phosphorylation

References
PMID 15489334, PMID 18669648, PMID 18691976, PMID 19369195, PMID 10873601, PMID 17344846, PMID 8632913, PMID 18974114